Pathway: Phospholipid metabolism
Organism: Saccharomyces cerevisiae (strain ATCC 204508 / S288c) (Baker's yeast)

Class: Phospholipid metabolism

Member: Tafazzin, gene TAZ1 (YPR140W), UniProt Q06510, EC 2.3.1.-
  1'-[1,2-diacyl-sn-glycero-3-phospho],3'-[1-acyl-sn-glycero-3-phospho]-glycerol + a 1,2-diacyl-sn-glycero-3-phosphocholine <=> a cardiolipin + a 1-acyl-sn-glycero-3-phosphocholine [RHEA:33731] PMID:28202545, PMID:29091407
  1,2-di-(9Z,12Z-octadecadienoyl)-sn-glycero-3-phosphocholine + 1'-[1,2-di-(9Z,12Z-octadecadienoyl)-sn-glycero-3-phospho]-3'-[1-(9Z,12Z-octadecadienoyl)-sn-glycero-3-phospho]-glycerol <=> 1-(9Z,12Z)-octadecadienoyl-sn-glycero-3-phosphocholine + 1',3'-bis-[1,2-di-(9Z,12Z-octadecadienoyl)-sn-glycero-3-phospho]-glycerol [RHEA:67456] PMID:28202545
  1'-[1,2-di-(9Z-octadecenoyl)-sn-glycero-3-phospho]-3'-[1-(9Z-octadecenoyl)-2-hexadecanoyl-sn-glycero-3-phospho]-glycerol + 1-hexadecanoyl-sn-glycero-3-phosphocholine <=> 1'-[1,2-di-(9Z-octadecenoyl)-sn-glycero-3-phospho]-3'-[1-(9Z-octadecenoyl)-sn-glycero-3-phospho]-glycerol + 1,2-dihexadecanoyl-sn-glycero-3-phosphocholine [RHEA:67756] PMID:29091407
  1'-[1,2-di-(9Z-octadecenoyl)-sn-glycero-3-phospho]-3'-[1-(9Z-octadecenoyl)-2-(9Z-hexadecenoyl)-sn-glycero-3-phospho]-glycerol + 1-(9Z-hexadecenoyl)-sn-glycero-3-phosphocholine <=> 1,2-di-(9Z-hexadecenoyl)-sn-glycero-3-phosphocholine + 1'-[1,2-di-(9Z-octadecenoyl)-sn-glycero-3-phospho]-3'-[1-(9Z-octadecenoyl)-sn-glycero-3-phospho]-glycerol [RHEA:67760] PMID:29091407
  1',3'-bis[1,2-di-(9Z-octadecenoyl)-sn-glycero-3-phospho]-glycerol + 1-(9Z-octadecenoyl)-sn-glycero-3-phosphocholine <=> 1'-[1,2-di-(9Z-octadecenoyl)-sn-glycero-3-phospho]-3'-[1-(9Z-octadecenoyl)-sn-glycero-3-phospho]-glycerol + 1,2-di-(9Z-octadecenoyl)-sn-glycero-3-phosphocholine [RHEA:67764] PMID:29091407
  1'-[1,2-di-(9Z-octadecenoyl)-sn-glycero-3-phospho]-3'-[1-(9Z-octadecenoyl)-2-(9Z,12Z-octadecadienoyl)-sn-glycero-3-phospho]-glycerol + 1-(9Z,12Z)-octadecadienoyl-sn-glycero-3-phosphocholine <=> 1,2-di-(9Z,12Z-octadecadienoyl)-sn-glycero-3-phosphocholine + 1'-[1,2-di-(9Z-octadecenoyl)-sn-glycero-3-phospho]-3'-[1-(9Z-octadecenoyl)-sn-glycero-3-phospho]-glycerol [RHEA:67768] PMID:29091407
  1'-[1,2-di-(9Z-octadecenoyl)-sn-glycero-3-phospho]-3'-[1-(9Z-octadecenoyl)-2-(9Z-hexadecenoyl)-sn-glycero-3-phospho]-glycerol + 1-hexadecanoyl-sn-glycero-3-phosphocholine <=> 1-hexadecanoyl-2-(9Z-hexadecenoyl)-sn-glycero-3-phosphocholine + 1'-[1,2-di-(9Z-octadecenoyl)-sn-glycero-3-phospho]-3'-[1-(9Z-octadecenoyl)-sn-glycero-3-phospho]-glycerol [RHEA:67780] PMID:29091407
  1'-[1,2-di-(9Z-octadecenoyl)-sn-glycero-3-phospho]-3'-[1-(9Z-octadecenoyl)-2-hexadecanoyl-sn-glycero-3-phospho]-glycerol + 1-(9Z-hexadecenoyl)-sn-glycero-3-phosphocholine <=> 1-(9Z-hexadecenoyl)-2-hexadecanoyl-sn-glycero-3-phosphocholine + 1'-[1,2-di-(9Z-octadecenoyl)-sn-glycero-3-phospho]-3'-[1-(9Z-octadecenoyl)-sn-glycero-3-phospho]-glycerol [RHEA:67820] PMID:29091407
  2 1'-[1,2-diacyl-sn-glycero-3-phospho],3'-[1-acyl-sn-glycero-3-phospho]-glycerol => 1',3'-bis-[1-acyl-sn-glycero-3-phospho]-glycerol + a cardiolipin [RHEA:67788] PMID:29091407
  2 1'-[1,2-di-(9Z-octadecenoyl)-sn-glycero-3-phospho]-3'-[1-(9Z-octadecenoyl)-sn-glycero-3-phospho]-glycerol => 1',3'-bis-[1-(9Z-octadecenoyl)-sn-glycero-3-phospho]-glycerol + 1',3'-bis[1,2-di-(9Z-octadecenoyl)-sn-glycero-3-phospho]-glycerol [RHEA:67784] PMID:29091407
  1,2-di-(9Z-hexadecenoyl)-sn-glycero-3-phosphocholine + 1-hexadecanoyl-sn-glycero-3-phosphocholine <=> 1-hexadecanoyl-2-(9Z-hexadecenoyl)-sn-glycero-3-phosphocholine + 1-(9Z-hexadecenoyl)-sn-glycero-3-phosphocholine [RHEA:43808]
  1'-[1,2-di-(9Z,12Z-octadecadienoyl)-sn-glycero-3-phospho]-3'-[1-(9Z,12Z-octadecadienoyl)-sn-glycero-3-phospho]-glycerol + 1,2-di-(9Z-octadecenoyl)-sn-glycero-3-phosphocholine <=> 1'-[1,2-di-(9Z,12Z-octadecadienoyl)-sn-glycero-3-phospho]-3'-[1-(9Z,12Z-octadecadienoyl)-2-(9Z-octadecenoyl)-sn-glycero-3-phospho]-glycerol + 1-(9Z-octadecenoyl)-sn-glycero-3-phosphocholine [RHEA:67836] PMID:28202545
  Location: Mitochondrion outer membrane; Peripheral membrane protein; Intermembrane side. Mitochondrion inner membrane; Peripheral membrane protein; Intermembrane side
  Function: Acyltransferase required to remodel newly synthesized phospholipid cardiolipin (1',3'-bis-[1,2-diacyl-sn-glycero-3-phospho]-glycerol or CL), a key component of the mitochondrial inner membrane, with tissue specific acyl chains necessary for adequate mitochondrial function (PubMed:14651618, PubMed:28202545, PubMed:29091407). Its role in cellular physiology is to improve mitochondrial performance (By similarity). CL is critical for the coassembly of lipids and proteins in mitochondrial membranes, for instance, remodeling of the acyl groups of CL in the mitochondrial inner membrane affects the assembly and stability of respiratory chain complex IV and its supercomplex forms (PubMed:16135531). Catalyzes the transacylation between phospholipids and lysophospholipids, with the highest rate being between phosphatidylcholine (1,2-diacyl-sn-glycero-3-phosphocholine or PC) and CL. Catalyzes both 1-acyl-sn-glycero-3-phosphocholine (lysophosphatidylcholine or LPC) reacylation and PC-CL transacylation, that means, it exchanges acyl groups between CL and PC by a combination of forward and reverse transacylations. Also catalyzes transacylations between other phospholipids such as phosphatidylethanolamine (1,2-diacyl-sn-glycero-3-phosphoethanolamine or PE) and CL, between PC and PE, and between PC and phosphatidate (1,2-diacyl-sn-glycero-3-phosphate or PA), although at lower rate. Not regiospecific, it transfers acyl groups into any of the sn-1 and sn-2 positions of the monolysocardiolipin (MLCL), which is an important prerequisite for uniformity and symmetry in CL acyl distribution. Cannot transacylate dilysocardiolipin (DLCL), thus, the role of MLCL is limited to that of an acyl acceptor (By similarity). CoA-independent, it can reshuffle molecular species within a single phospholipid class (PubMed:15588229). Redistributes fatty acids between MLCL, CL, and other lipids, which prolongs the half-life of CL. Its action is completely reversible, which allows for cyclic changes, such as fission and fusion or bending and flattening of the membrane. Hence, by contributing to the flexibility of the lipid composition, it plays an important role in the dynamics of mitochondria membranes. Essential for the final stage of spermatogenesis, spermatid individualization (By similarity). Required for the initiation of mitophagy (By similarity).
  Evidence for the pathway: curator inference (PMID:15588229, PMID:28202545, PMID:29091407)
